picrotoxinin
Homo sapiens, Comparative Toxicogenomics Database, MeSH C022961

Picrotoxinin binds to protein:
- GABRB3 (PMID 16537435)

Interactions in context:
- picrotoxinin inhibits the reaction [gamma-Aminobutyric Acid results in increased activity of [GABRA1 protein binds to GABRB1 protein binds to GABRG2 protein alternative form]] (PMID 29038840)
- picrotoxinin inhibits the reaction [gamma-Aminobutyric Acid results in increased activity of [GABRA1 protein binds to GABRB3 protein binds to GABRG2 protein alternative form]] (PMID 29038840)
- picrotoxinin inhibits the reaction [gamma-Aminobutyric Acid results in increased activity of [GABRA2 protein binds to GABRB2 protein binds to GABRG2 protein alternative form]] (PMID 29038840)
- picrotoxinin inhibits the reaction [gamma-Aminobutyric Acid results in increased activity of [GABRA2 protein binds to GABRB3 protein]] (PMID 29038840)
- picrotoxinin inhibits the reaction [gamma-Aminobutyric Acid results in increased activity of [GABRA2 protein binds to GABRB3 protein binds to GABRG2 protein alternative form]] (PMID 29038840)
- picrotoxinin inhibits the reaction [gamma-Aminobutyric Acid results in increased activity of [GABRA4 protein binds to GABRB3 protein binds to GABRG2 protein alternative form]] (PMID 29038840)
- picrotoxinin inhibits the reaction [gamma-Aminobutyric Acid results in increased activity of [GABRA6 protein binds to GABRB2 protein binds to GABRG2 protein alternative form]] (PMID 29038840)
- picrotoxinin inhibits the reaction [gamma-Aminobutyric Acid results in increased activity of [GABRA6 protein binds to GABRB3 protein binds to GABRG2 protein alternative form]] (PMID 29038840)
- GABRB3 protein results in increased susceptibility to picrotoxinin (PMID 29038840)
